MNXR129679: 5-formyltetrahydrofolate cyclo-ligase

Reaction: 5,10-Methenyltetrahydrofolyl-glutamate (MNXM164327) + ADP (MNXM40333) + phosphate (MNXM9) = 5-Formyltetrahydrofolyl-glutamate (MNXM166551) + ATP (MNXM3)
Not balanced or not checked.
Compounds:
- 5,10-Methenyltetrahydrofolyl-glutamate (MNXM164327; sabiorkM:25274)
- ADP (MNXM40333; chebi:456216), C10H12N5O10P2, charge -3, SMILES NC1=NC=NC2=C1N=CN2[C@@H]1O[C@H](COP(=O)([O-])OP(=O)([O-])[O-])[C@@H](O)[C@H]1O
- phosphate (MNXM9; chebi:43474), HO4P, charge -2, SMILES [H]OP(=O)([O-])[O-]
- 5-Formyltetrahydrofolyl-glutamate (MNXM166551; sabiorkM:25240)
- ATP (MNXM3; chebi:30616), C10H12N5O13P3, charge -4, SMILES NC1=NC=NC2=C1N=CN2[C@@H]1O[C@H](COP(=O)([O-])OP(=O)([O-])OP(=O)([O-])[O-])[C@@H](O)[C@H]1O
EC numbers: 6.3.3.2 (5-formyltetrahydrofolate cyclo-ligase)

The same reaction in each source database:
- SABIO-RK 10393: ATP + 5-Formyltetrahydrofolyl-glutamate = ADP + Phosphate + 5,10-Methenyltetrahydrofolyl-glutamate
